EC 1.5.1.39: FMN reductase [NAD(P)H] (BRENDA)
Reaction: FMNH2 + NAD(P)+ = FMN + NAD(P)H + H+
Class: Oxidoreductases > Acting on the CH-NH group of donors > With NAD+ or NADP+ as acceptor
Synonyms: ChuY, EC 1.5.1.29, EC 1.6.8.1, flavin mononucleotide reductase, FMN reductase, fre, FRG, H2O-forming FOR, LrFOR, NAD(P)H-flavin reductase, NAD(P)H:FMN-oxidoreductase, NADH: FMN oxidoreductase, NADPH-dependent FMN reductase, NfoR, non-specific NAD(P)H-FMN reductase, pden_5119, Red, SsuE, two-component FMN-dependent monooxygenase, water forming NADH: FMN oxidoreductase
BRENDA pathways: vitamin B12 metabolism
KEGG pathways: Biosynthesis of secondary metabolites; Biosynthesis of type II polyketide products; Riboflavin metabolism
MetaCyc pathways: 5,6-dimethylbenzimidazole biosynthesis I (aerobic); bacterial bioluminescence; dibenzothiophene desulfurization; two-component alkanesulfonate monooxygenase

Protein:
- Lacticaseibacillus rhamnosus, Lacticaseibacillus rhamnosus ATCC 53103 [Li 2020]
- A0A0H2VDD2 (a non-infectious strain); Escherichia coli, Escherichia coli CFT073 [Kim 2017]
- fre (P43126); Aliivibrio fischeri [Govorun 2019]
- fre (P43127); Vibrio harveyi, Vibrio harveyi MB-20 [Watanabe 1982]
- ssuE (P80644); Escherichia coli [McFarlane 2019]
- W8TQN2; Staphylococcus aureus [ONeill 2020]

Reaction and mechanism:
- FMNH2 + NAD(P)+ = FMN + NAD(P)H + H+ (sequential reaction mechanism); Vibrio harveyi [Watanabe 1982]
- FMNH2 + NAD(P)+ = FMN + NAD(P)H + H+ (the enzyme FOR can catalyze the oxidation of NADH to NAD+ with the flavin mononucleotide (FMN) functions as the prosthetic group. In the first step, a semiquinone intermediate (FMNH) is formed by the transfer of the hydride from the nicotinamide group of NADH to the N5 in the isoalloxazine moiety of the oxidized FMN. Then, a proton transfer to the N atom near the ribitol moiety of FMNH which may result in the formation of FMNH2. Eventually, the reduced FMNH2 is oxidized to FMN by O2 molecules); Lacticaseibacillus rhamnosus [Li 2020]

Natural substrates and products:
- FMN + NADH + H+ -> FMNH2 + NAD+; Lacticaseibacillus rhamnosus, Lacticaseibacillus rhamnosus ATCC 53103 [Li 2020]
- FMN + NADH + H+ <=> FMNH2 + NAD+; Staphylococcus aureus, Aliivibrio fischeri [ONeill 2020, Govorun 2019]
- FMN + NADPH + H+ -> FMNH2 + NADP+; Lacticaseibacillus rhamnosus, Lacticaseibacillus rhamnosus ATCC 53103, Escherichia coli [Li 2020, McFarlane 2019]
- FMN + NADPH + H+ <=> FMNH2 + NADP+; Staphylococcus aureus, Aliivibrio fischeri [ONeill 2020, Govorun 2019]
- FMNH2 + NAD(P)+ <=> FMN + NAD(P)H + H+; Escherichia coli, Escherichia coli CFT073 [Kim 2017]
- FMNH2 + NAD+ -> FMN + NADH + H+; Vibrio harveyi, Vibrio harveyi MB-20 [Watanabe 1982]
- FMNH2 + NADP+ -> FMN + NADPH + H+; Vibrio harveyi, Vibrio harveyi MB-20 [Watanabe 1982]

Substrates and products:
- FMN enzyme binding structure analysis using wild-type and mutant enzymes, overview; Escherichia coli [McFarlane 2019]
- the purified recombinant LrFOR has both the NADPH and NADH oxidation activity. The optimum FMN concentration for the LrFOR is 0.015 mM. With increasing of FMN concentration from 0.001 to 0.015 mM, the relative activity of LrFOR is also increased from 42% to 100%. When the concentration of FMN is increased to 0.030 mM, LrFOR displays more than 90% of the optimal activity. And the activity retains more than 80% of the optimal value when the FMN concentration is 0.070 mM; Lacticaseibacillus rhamnosus, Lacticaseibacillus rhamnosus ATCC 53103 [Li 2020]
- transient-state FMN reduction, overview. Both rapid NADPH binding and hydride transfer to FMN in NfoR. The low relative rate observed is likely a function of the limiting concentration of FMN present or the trapping of the enzyme in an inhibitory product complex (e.g. NfoR-FMNH2-NADPH) in which the release of FMNH2 and/or NADPH is slow. Reoxidation of flavins (FADH2) by chromate and copper; Staphylococcus aureus [ONeill 2020]
- FMN + NADH + H+ -> FMNH2 + NAD+; Escherichia coli [McFarlane 2019]
- FMNH2 + NAD+ -> FMN + NADH + H+ (the enzyme exhibits about the same reaction rates with NADH and NADPH); Vibrio harveyi, Vibrio harveyi MB-20 [Watanabe 1982]

Cofactors:
- enzyme ChuY binds nucleotides as cofactors., cofactor binding structure, overview; Escherichia coli [Kim 2017]
- the purified recombinant LrFOR has both the NADPH and NADH oxidation activity; Lacticaseibacillus rhamnosus [Li 2020]
- the wild-type enzyme's catalytic efficiency is slightly high with NADH compared to NADPH; Escherichia coli [McFarlane 2019]
- heme (the enzyme has a hemin binding activity, pronbably in the hydrophobic pocket near loops beta4-alpha5 and beta8-beta9, docking of biliverdin IXalpha and FMN , overview); Escherichia coli [Kim 2017]
- NAD+; Escherichia coli, Staphylococcus aureus [Kim 2017, ONeill 2020, McFarlane 2019]
- NADH; Escherichia coli, Staphylococcus aureus, Aliivibrio fischeri [Kim 2017, ONeill 2020, Govorun 2019, McFarlane 2019]
- NADH (NADH is docked into docking into the substrate-binding site of wild-type LrFOR, preferred cofactor); Lacticaseibacillus rhamnosus [Li 2020]
- NADP+; Escherichia coli, Staphylococcus aureus [Kim 2017, ONeill 2020, McFarlane 2019]
- NADPH; Escherichia coli, Staphylococcus aureus, Aliivibrio fischeri [Kim 2017, ONeill 2020, Govorun 2019, McFarlane 2019]
- NADPH (less active than NADH); Lacticaseibacillus rhamnosus [Li 2020]

Metals and ions:
- Li+ and EDTA have a weak effect on enzyme activity; Lacticaseibacillus rhamnosus [Li 2020]

Inhibitors (-):
- Co2+ (slight inhibition); Lacticaseibacillus rhamnosus [Li 2020]
- Fe3+ (slight inhibition); Lacticaseibacillus rhamnosus [Li 2020]
- Mg2+ (slight inhibition); Lacticaseibacillus rhamnosus [Li 2020]
- Triton X-10 (slight inhibition); Lacticaseibacillus rhamnosus [Li 2020]
- Tween 80 (slight inhibition); Lacticaseibacillus rhamnosus [Li 2020]

KM:
- Michaelis-Menten steady-state kinetics. The kinetic parameters show that the Km values of mutants T29A, T29G, and T29D are similar to that of wild-type enzyme with 0.0882 mM but the Km of mutants are increased. Also, the Vmax of mutant T29C and T29S are increased compared to wild-type, while the T29R mutant shows a significant decrease in Vmax; Lacticaseibacillus rhamnosus [Li 2020]
- 0.057 mM for NADH (pH 7.5, 25°C, recombinant wild-type enzyme); Escherichia coli [McFarlane 2019]
- 0.08 mM for NADPH (pH 7.5, 25°C, recombinant wild-type enzyme); Escherichia coli [McFarlane 2019]
- 0.0882 mM for NADH (recombinant wild-type enzyme, pH 5.5, 35°C); Lacticaseibacillus rhamnosus [Li 2020]
- 0.1394 mM for NADH (recombinant mutant T29Y, pH 5.5, 35°C); Lacticaseibacillus rhamnosus [Li 2020]
- 0.141 mM for NADPH (pH 7.5, 25°C); Staphylococcus aureus [ONeill 2020]
- 0.179 mM for NADH (recombinant mutant T29N, pH 5.5, 35°C); Lacticaseibacillus rhamnosus [Li 2020]
- 0.2579 mM for NADH (recombinant mutant T29R, pH 5.5, 35°C); Lacticaseibacillus rhamnosus [Li 2020]

kcat:
- 3 s-1 for NADH (pH 7.5, 25°C, recombinant wild-type enzyme); Escherichia coli [McFarlane 2019]
- 3 s-1 for NADPH (pH 7.5, 25°C, recombinant wild-type enzyme); Escherichia coli [McFarlane 2019]

kcat/KM:
- 46.25 mM-1 s-1 for NADPH (pH 7.5, 25°C, recombinant wild-type enzyme); Escherichia coli [McFarlane 2019]
- 52.63 mM-1 s-1 for NADH (pH 7.5, 25°C, recombinant wild-type enzyme); Escherichia coli [McFarlane 2019]

Specific activity:
- 39.8 µmol/min/mg (purified recombinant His-tagged enzyme, pH 5.5, 35°C); Lacticaseibacillus rhamnosus [Li 2020]

Function:
- enzyme structure homology modeling and docking using the structure of Thermoanaerobacter pseudethanolicus strain E39 enzyme (PDB ID 3KRZ) as the template, overview. Molecular dynamic simulation; Lacticaseibacillus rhamnosus [Li 2020]
- the Pi-helix located at the tetramer interface of two-component FMN-dependent reductases contributes to the structural divergence from canonical FMN-bound reductases within the NADPH:FMN reductase family. The Pi-helix in the SsuE FMN-dependent reductase of the alkanesulfonate monooxygenase system has been proposed to be generated by the insertion of a Tyr residue in the conserved alpha4-helix. Enzyme-substrate binding structure analysis. In the wild-type structure, a hydrogen bond forms between the Tyr118 and a carbonyl oxygen of Ala78 from the opposing dimer, which in turn hydrogen bonds to the isoalloxazine ring system of the FMN. This network is hypothesized to aid in communication between the oligomerization interface and FMN binding; Escherichia coli [McFarlane 2019]
- the functioning of NAD(P)H:FMN-oxidoreductase (Red) from Vibrio fischeri is not affected under conditions of macromolecular crowding (MMC) simulated in vitro by adding biopolymers (starch and gelatin). The functioning of Red both under conditions of MMC and in diluted solutions is the same; Aliivibrio fischeri [Govorun 2019]
- evolution (NADH: FMN oxidoreductases (FOR) are old yellow enzyme members with a (beta/alpha) 8-barrel structure and can catalyze the oxidation of NADH to NAD+ with the flavin mononucleotide (FMN) functions as the prosthetic group); Lacticaseibacillus rhamnosus [Li 2020]
- evolution (comparison of wild-type and Y118A variants of SsuE with related wild-type and mutant H126Y MsuE from Pseudomonas fluorescens (EC 1.5.1.42), overview); Escherichia coli [McFarlane 2019]
- evolution (gene chuY is highly conserved in a broad range of pathogenic bacteria); Escherichia coli [Kim 2017]
- malfunction (a chuY deletion-insertion strain shows reduced survival potential compared to wild-type and complemented strains in mammalian cells); Escherichia coli [Kim 2017]
- malfunction (unlike wild-type SsuE, which crystallizes as a tetramer, the Tyr118 variant structures determined here all crystallize as dimers. The Pi-helices do not contribute to the dimeric assembly, and the variants show no difference at the dimeric interface compared to wild-type. While the Y118A SsuE variant clearly cannot hydrogen bond to Ala78 through the deleted hydroxyl, the Ala78-FMN hydrogen bond remains intact and the loop containing Ala78 has not shifted in conformation. The structure of the loop containing Ala78 is also maintained in the DELTA118 SsuE structure.); Escherichia coli [McFarlane 2019]
- physiological function (ChuY has flavin mononucleotide (FMN) reductase activity, using NAD(P)H as a cofactor, and shows porphyrin ring binding affinity. ChuY acts as a reductase in heme homeostasis to maintain the virulence potential of Escherichia coli strain CFT073); Escherichia coli [Kim 2017]
- physiological function (NfoR, an enzyme claimed to be a chromate reductase, is in fact an FMN reductase); Staphylococcus aureus [ONeill 2020]

Variants:
- a small size or electronegative of residue in position 29 shortens the distance of NADH and FMN, promoting the electrons transfer and resulting in the increased activity; Lacticaseibacillus rhamnosus [Li 2020]
- construction of a DELTA118 SsuE enzyme mutant, which forms dimers in contrast to the wild-type. The Pi-helices do not contribute to the dimeric assembly, and the variants show no difference at the dimeric interface compared to wild-type. Deletion of Tyr118 (DELTAY118 SsuE) also eliminates reductase activity, but this variant is tetrameric in solution. Comparison of wild-type and Y118A variants of SsuE with related wild-type and mutant H126Y MsuE from Pseudomonas fluorescens (EC 1.5.1.42), overview; Escherichia coli [McFarlane 2019]
- construction of a chuY-knockout strain; Escherichia coli [Kim 2017]
- G298A (site-directed mutagenesis, inactive mutant); Lacticaseibacillus rhamnosus [Li 2020]
- H170A (site-directed mutagenesis, inactive mutant); Lacticaseibacillus rhamnosus [Li 2020]
- H319A (site-directed mutagenesis, inactive mutant); Lacticaseibacillus rhamnosus [Li 2020]
- M28A (site-directed mutagenesis, inactive mutant); Lacticaseibacillus rhamnosus [Li 2020]
- N173A (site-directed mutagenesis, the mutant shows 66% reduced activity compared to wild-type enzyme); Lacticaseibacillus rhamnosus [Li 2020]
- T29A (site-directed mutagenesis, the mutant shows 2.91fold increased activity compared to the wild-type enzyme); Lacticaseibacillus rhamnosus [Li 2020]
- T29D (site-directed mutagenesis, the mutant shows 3.9fold increased activity compared to the wild-type enzyme); Lacticaseibacillus rhamnosus [Li 2020]
- T29G (site-directed mutagenesis, the mutant shows 3.7fold increased activity compared to the wild-type enzyme); Lacticaseibacillus rhamnosus [Li 2020]
- T29N (site-directed mutagenesis, the mutant shows 2.2fold increased activity compared to the wild-type enzyme); Lacticaseibacillus rhamnosus [Li 2020]
- T29R (site-directed mutagenesis, the mutant shows 90% reduced activity compared to wild-type enzyme); Lacticaseibacillus rhamnosus [Li 2020]
- T29Y (site-directed mutagenesis, the mutant shows 40% reduced activity compared to wild-type enzyme); Lacticaseibacillus rhamnosus [Li 2020]
- Y118A (site-directed mutagenesis, the structure of the Y118A SsuE Pi-helix is converted to an alpha-helix, similar to the FMN-bound members of the NADPH:FMN reductase family. Although the Pi-helix is altered, the FMN binding region remains unchanged. The mutant forms dimers in contrast to the wild-type); Escherichia coli [McFarlane 2019]
- Y118H (site-directed mutagenesis, inactive mutant); Escherichia coli [McFarlane 2019]
- Y341A (site-directed mutagenesis, inactive mutant); Lacticaseibacillus rhamnosus [Li 2020]

Subunits:
- the conserved protein fold of LrFOR is comprised of about eight alpha-helices and eight parallel beta-strands that alternate along the peptide backbones (A (beta/alpha) 8 barrel); Lacticaseibacillus rhamnosus [Li 2020]
- the tetramer of enzyme SsuE binds FMN, and dissociates to a dimer. In a flavin-bound SsuE structure, the hydroxyl group of Tyr118 hydrogen bonds to the oxygen atom backbone carbonyl of Ala78 across the tetramer interface; Escherichia coli [McFarlane 2019]
- the two molecules in the asymmetric unit are related by pseudo 2fold rotation symmetry. ChuY contains six alpha-helices and ten beta-strands. A central beta-sheet, consisting of seven parallel beta-strands, beta1, beta2, beta3, beta4, beta5, beta6, and beta10, is flanked by six alpha-helices, forming alternating beta-strand and alpha-helix repeats, which is a representative feature of Rossmann folds. Three other beta-strands (beta7-beta9) are located on the top of the beta-sheet; Escherichia coli [Kim 2017]
- dimer (flavin-bound wild-type enzyme, and enzyme mutant Y118A and DELTAY118); Escherichia coli [McFarlane 2019]
- monomer (1 * 42000, recombinant His-tagged enzyme, SDS-PAGE); Lacticaseibacillus rhamnosus [Li 2020]
- monomer (ChuY exists as a monomer in solution, SDS-PAGE and gel filtration); Escherichia coli [Kim 2017]
- tetramer (flavin-free wild-type enzyme); Escherichia coli [McFarlane 2019]

Molecular weight:
- 42000 Da (recombinant His-tagged enzyme, gel filtration); Lacticaseibacillus rhamnosus [Li 2020]

pH optimum:
- 5.5 (recombinant enzyme); Lacticaseibacillus rhamnosus [Li 2020]
- 6.8 (assay at); Aliivibrio fischeri [Govorun 2019]
- 7 (assay at); Vibrio harveyi [Watanabe 1982]
- 7.4 (assay at); Escherichia coli [Kim 2017]
- 7.5 (assay at); Staphylococcus aureus, Escherichia coli [ONeill 2020, McFarlane 2019]

pH range:
- 5.5-8 (optimum pH for the oxidation of NADH is pH 5.5, whereas the enzyme shows 87.5% and 86.7% of maximum activity at pH 6.0 and 6.5, respectively. 69.3% residual activity is measured at pH 7.5, 36.8% at pH 8.0); Lacticaseibacillus rhamnosus [Li 2020]

Temperature optimum:
- 23 °C (assay at); Vibrio harveyi [Watanabe 1982]
- 25 °C (assay at); Staphylococcus aureus, Escherichia coli [ONeill 2020, McFarlane 2019]
- 35 °C (recombinant enzyme); Lacticaseibacillus rhamnosus [Li 2020]

Temperature range:
- 25-40 °C; Aliivibrio fischeri [Govorun 2019]
- 25-70 °C (recombinant enzyme, activity range); Lacticaseibacillus rhamnosus [Li 2020]

Thermal stability:
- 25-55 °C (the enzyme is stable at 25°C and 35°C with no obvious decline in activity after 2.5 h. 70.0% residual activity after 2.5 h at 45°C, 5.4% residual activity after 2.5 h at 55°C. The half-lives at 45°C and 55°C are 273.9 min and 17.3 min, respectively); Lacticaseibacillus rhamnosus [Li 2020]

Crystal structure:
- purified enzyme in apoform or in complex with FMN, sitting drop vapor diffusion method, mixing of 0.006 ml of 45 mg/ml protein in 10 mM NAD+, 50 mM HEPES, and 300 mM NaCl, pH 7.5, with 0.006 ml of well solution containing 30% PEG 4000, 210 mM ammonium acetate, and 100 mM sodium citrate, pH 5.6, 14 days, room temperature, X-ray diffraction structure determination and analysis at 2.02 A resolution; Staphylococcus aureus [ONeill 2020]
- purified recombinant His-tagged enzyme, using 0.1 M Bis-Tris, pH 6.5, 50 mM CaCl2, and 30% PEG MME 550 as precipitants, ChuY crystals belong to the primitive monoclinic space group P21 with two molecules forming an asymmetric unit, multi-wavelength anomalous dispersion, using a SeMet-labeled crystal at a resolution of 2.4 A; Escherichia coli [Kim 2017]

Cloning:
- gene chuY, encoded in the chu gene cluster of strain CFT073, recombinant expression as His-tagged enzyme in Escherichia coli, complementation of an Escherichia coli chuY-knockout strain with expression of the wild-type gene; Escherichia coli [Kim 2017]
- gene LrFOR, recombinant overexpression of His6-tagged wild-type and mutant enzymes in Escherichia coli strain BL21(DE3); Lacticaseibacillus rhamnosus [Li 2020]
- recombinant expression of His6-tagged enzyme in Escherichia coli strain BL21(DE3); Staphylococcus aureus [ONeill 2020]

Purification:
- partial; Vibrio harveyi [Watanabe 1982]
- recombinant His-tagged enzyme from Escherichia coli by metal affinity chromatography and gel filtration; Escherichia coli [Kim 2017]
- recombinant His6-tagged enzyme from Escherichia coli strain BL21(DE3) by nickel affinity chromatography, ultrafiltration, and gel filtration; Staphylococcus aureus [ONeill 2020]
- recombinant His6-tagged wild-type and mutant enzymes from Escherichia coli strain BL21(DE3) by nickel affinity chromatography; Lacticaseibacillus rhamnosus [Li 2020]

Application:
- biotechnology (enzyme-catalyzed cofactor regeneration is a significant approach to avoid large quantities consumption of oxidized cofactor, which is vital in a variety of bioconversion reactions. NADH: FMN oxidoreductase is an ideal regenerating enzyme because innocuous molecular oxygen is required as an oxidant. But the by-product H2O2 limits its further applications at the industrial scale, therefore, mutants with improved features are constructed); Lacticaseibacillus rhamnosus [Li 2020]
- drug development (enzyme ChuY is a potential target for the development of antibacterial or antivirulence drugs to combat not only UPEC but a broad range of pathogenic bacteria that contain chuY system or its orthologue, ranging from Vibrio to staphylococcal species); Escherichia coli [Kim 2017]

Names used:
- ChuY; Escherichia coli [Kim 2017]
- flavin mononucleotide reductase; Escherichia coli [Kim 2017]
- FMN reductase; Escherichia coli, Staphylococcus aureus [Kim 2017, ONeill 2020]
- fre; Aliivibrio fischeri [Govorun 2019]
- H2O-forming FOR; Lacticaseibacillus rhamnosus [Li 2020]
- LrFOR; Lacticaseibacillus rhamnosus [Li 2020]
- NAD(P)H-flavin reductase (UniProt); Aliivibrio fischeri [Govorun 2019]
- NAD(P)H:FMN-oxidoreductase; Aliivibrio fischeri [Govorun 2019]
- NADH: FMN oxidoreductase; Lacticaseibacillus rhamnosus [Li 2020]
- NfoR; Staphylococcus aureus [ONeill 2020]
- non-specific NAD(P)H-FMN reductase; Vibrio harveyi [Watanabe 1982]
- Red; Aliivibrio fischeri [Govorun 2019]
- SsuE; Escherichia coli [McFarlane 2019]
- two-component FMN-dependent monooxygenase; Escherichia coli [McFarlane 2019]
- water forming NADH: FMN oxidoreductase; Lacticaseibacillus rhamnosus [Li 2020]

References:
[Watanabe 1982] Watanabe, H.; Hastings, J.W. Specificities and properties of three reduced pyridine nucleotide-flavin mononucleotide reductases coupling to bacterial luciferase (1982), Mol. Cell. Biochem., 44, 181-187.
[Kim 2017] Kim, H.; Chaurasia, A.; Kim, T.; Choi, J.; Ha, S.; Kim, D.; Kim, K. Structural and functional study of ChuY from Escherichia coli strain CFT073 (2017), Biochem. Biophys. Res. Commun., 482, 1176-1182 .
[ONeill 2020] ONeill, A.G.; Beaupre, B.A.; Zheng, Y.; Liu, D.; Moran, G.R. NfoR chromate reductase or flavin mononucleotide reductase? (2020), Appl. Environ. Microbiol., 86, e01758-20 .
[Govorun 2019] Govorun, A.; Esimbekova, E.; Kratasyuk, V. NAD(P)H FMN-oxidoreductase functioning under macromolecular crowding in vitro modeling (2019), Dokl. Biochem. Biophys., 486, 213-215 .
[Li 2020] Li, F.L.; Su, W.B.; Tao, Q.L.; Zhang, L.Y.; Zhang, Y.W. Expression, biochemical characterization, and mutation of a water forming NADH FMN oxidoreductase from Lactobacillus rhamnosus (2020), Enzyme Microb. Technol., 134, 109464 .
[McFarlane 2019] McFarlane, J.S.; Hagen, R.A.; Chilton, A.S.; Forbes, D.L.; Lamb, A.L.; Ellis, H.R. Not as easy as Pi An insertional residue does not explain the alpha-helix gain-of-function in two-component FMN reductases (2019), Protein Sci., 28, 123-134 .